Organism: Homo sapiens
Source: PhosphoSitePlus regulatory sites

Modified sites with a known effect (3):
- T150 phosphorylation: MVGAGIStPSGIPDF | domain SIR2 | function: enzymatic activity, induced | process: apoptosis, inhibited | PMID 26141949
- S159 phosphorylation: SGIPDFRsPGSGLYS | domain SIR2 | function: enzymatic activity, induced | process: apoptosis, inhibited | PMID 26141949
- Y226 phosphorylation: KGLLLRLyTQNIDGL | function: enzymatic activity, inhibited | PMID 34289383

Protein: SIRT3 (sirtuin 3)
Protein type: DEACETYLASE; Deacetylase; EC 3.5.1.-; Mitochondrial
UniProt: Q9NTG7
